Pathway figure: Mechanism diagram illustrating the neuroprotective effects of MsA in AD
Paper: Mulberroside A: A Multi-Target Neuroprotective Agent in Alzheimer’s Disease via Cholinergic Restoration and PI3K/AKT Pathway Activation. Jin Li, et al. Biology (Basel). 2025 Sep;14(9). PMC12467343, F8
Candidate Homo sapiens genes, from OCR of the figure and alias matching: APP, BDNF, ACHE, BCHE
Candidate Mus musculus genes, from OCR of the figure and alias matching: App, Bdnf, Ache, Bche

Caption: Mechanism diagram illustrating the neuroprotective effects of MsA in AD. MsA exerts its therapeutic effects through (1) Ameliorating cholinergic dysfunction by inhibiting AChE and BChE, increasing synaptic ACh; (2) Reducing oxidative stress markers (ROS, MDA); (3) Regulating APP processing via upregulating ADAM10 (non-amyloidogenic pathway) while suppressing BACE1 and γ-secretase (amyloidogenic pathway), thereby decreasing Aβ production; (4) Activating the PI3K/AKT pathway, leading to inhibitory phosphorylation of GSK3β (reducing tau hyperphosphorylation) and activation of CREB/BDNF signaling. Created with BioRender. Tu, D. (2025) https://BioRender.com/be7iclu
